RPS6 (Homo sapiens): relations recorded in PhosphoSitePlus

RPS6 has its phosphorylation controlled by AKT1 [PMID 10748124, 11940578, 12193593, 12438239, 12909616, 14998784 and 186 more]; MTOR [PMID 10748124, 11513750, 11940578, 12193593, 12438239, 12909616 and 196 more]; PRKACA [PMID 1737763, 1939282, 3403539, 6698958, 12376318, 12937293 and 18 more]; PRKCA [PMID 1737763, 1939282, 3403539, 6698958, 12376318, 12937293 and 18 more]; PRKCD [PMID 10748124, 11513750, 11940578, 12193593, 12438239, 12909616 and 196 more]; RPS6KA1 [PMID 10748124, 11513750, 11940578, 12193593, 12438239, 12909616 and 196 more]; RPS6KA3 [PMID 1737763, 1939282, 3403539, 6698958, 10748124, 11513750 and 217 more]; RPS6KB1 [PMID 9528986, 10092671, 10373522, 10748124, 10912999, 11513750 and 250 more].
RPS6 has its state changed by AKT1 [PMID 10748124, 11940578, 12193593, 12438239, 12909616, 14998784 and 187 more]; MTOR [PMID 10748124, 11513750, 11940578, 12193593, 12438239, 12909616 and 196 more]; RPS6KB1 [PMID 9528986, 10092671, 10373522, 10748124, 10912999, 11513750 and 250 more].